Type: protein
Organism: Homo sapiens

Curated causal relations that act on it:
- PPP2CA (Serine/threonine-protein phosphatase 2A catalytic subunit alpha isoform) up-regulates the activity of [this protein] by dephosphorylation at Ser711 (NPAKEPTsVSENEGI).
  Evidence (PMID 11328814; in vitro): Here we incubated a recombinant preparation of the phospholipase in vitro with several enzymes including protein kinase CK2 (CK2), extracellular signal-regulated kinase 2 (ERK2), and protein phosphatase 2A (PP2A) to identify effects that might be of regulatory importance in vivo.Major findings were that 1) CK2 phosphorylated the phospholipase on serines 93, 105, and 716; 2) ERK2 phosphorylated the enzyme on serine 730; 3) there was cross-antagonism between the reactions that phosphorylated serines 716 and 730; 4) PP2A selectively hydrolyzed phosphate groups that were esterified to serines 716 and 730. The results of two independent experiments with each type of assay indicated that the incubation caused a 50% loss of phospholipase activity (TableV). These results differed from those of corresponding incubation experiments with PA-PLA1α plus ERK2 and MgATP (see "Experimental Procedures"), which provided no evidence for complex formation or phosphorylation-dependent loss of phospholipase activity
- CSNK2A1 (Casein kinase II subunit alpha) down-regulates the activity of [this protein] by phosphorylation at Ser92 (SDENYDFsSAESGSS), Ser104 (GSSLRYYsEGESGGG), Ser711 (NPAKEPTsVSENEGI).
  Evidence (PMID 11328814; in vitro): Here we incubated a recombinant preparation of the phospholipase in vitro with several enzymes including protein kinase CK2 (CK2), extracellular signal-regulated kinase 2 (ERK2), and protein phosphatase 2A (PP2A) to identify effects that might be of regulatory importance in vivo.Major findings were that 1) CK2 phosphorylated the phospholipase on serines 93, 105, and 716; 2) ERK2 phosphorylated the enzyme on serine 730; 3) there was cross-antagonism between the reactions that phosphorylated serines 716 and 730; 4) PP2A selectively hydrolyzed phosphate groups that were esterified to serines 716 and 730. The results of two independent experiments with each type of assay indicated that the incubation caused a 50% loss of phospholipase activity (TableV). These results differed from those of corresponding incubation experiments with PA-PLA1α plus ERK2 and MgATP (see "Experimental Procedures"), which provided no evidence for complex formation or phosphorylation-dependent loss of phospholipase activity
- PPP2CA (Serine/threonine-protein phosphatase 2A catalytic subunit alpha isoform) acts, with unknown effect, on [this protein] by dephosphorylation at Ser727 (TIPSPVTsPVLSRRH).
  Evidence (PMID 11328814; in vitro): Here we incubated a recombinant preparation of the phospholipase in vitro with several enzymes including protein kinase CK2 (CK2), extracellular signal-regulated kinase 2 (ERK2), and protein phosphatase 2A (PP2A) to identify effects that might be of regulatory importance in vivo.Major findings were that 1) CK2 phosphorylated the phospholipase on serines 93, 105, and 716; 2) ERK2 phosphorylated the enzyme on serine 730; 3) there was cross-antagonism between the reactions that phosphorylated serines 716 and 730; 4) PP2A selectively hydrolyzed phosphate groups that were esterified to serines 716 and 730. The results of two independent experiments with each type of assay indicated that the incubation caused a 50% loss of phospholipase activity (TableV). These results differed from those of corresponding incubation experiments with PA-PLA1α plus ERK2 and MgATP (see "Experimental Procedures"), which provided no evidence for complex formation or phosphorylation-dependent loss of phospholipase activity
- MAPK1 (Mitogen-activated protein kinase 1) acts, with unknown effect, on [this protein] by phosphorylation at Ser727 (TIPSPVTsPVLSRRH).
  Evidence (PMID 11328814; in vitro): Here we incubated a recombinant preparation of the phospholipase in vitro with several enzymes including protein kinase CK2 (CK2), extracellular signal-regulated kinase 2 (ERK2), and protein phosphatase 2A (PP2A) to identify effects that might be of regulatory importance in vivo.Major findings were that 1) CK2 phosphorylated the phospholipase on serines 93, 105, and 716; 2) ERK2 phosphorylated the enzyme on serine 730; 3) there was cross-antagonism between the reactions that phosphorylated serines 716 and 730; 4) PP2A selectively hydrolyzed phosphate groups that were esterified to serines 716 and 730. The results of two independent experiments with each type of assay indicated that the incubation caused a 50% loss of phospholipase activity (TableV). These results differed from those of corresponding incubation experiments with PA-PLA1α plus ERK2 and MgATP (see "Experimental Procedures"), which provided no evidence for complex formation or phosphorylation-dependent loss of phospholipase activity

Regulated entity: DDHD1
Identifier: Q8NEL9
Protein name: Phospholipase DDHD1